D-myo-inositol (1,3,4)-trisphosphate biosynthesis

Organisms with evidence: Arabidopsis thaliana
Source: PlantCyc 17.0

Steps:
1. D-myo-inositol (1,4,5)-trisphosphate + ATP => H+ + D-myo-inositol (1,3,4,5)-tetrakisphosphate + ADP (EC 2.7.1.127; 2.7.1.127-RXN)
   no enzyme is linked to this step in the database
   follows step 2
2. D-myo-inositol (1,3,4,5)-tetrakisphosphate + H2O => D-myo-inositol (1,4,5)-trisphosphate + phosphate (EC 3.1.3.62; 3.1.3.62-RXN)
   no enzyme is linked to this step in the database
3. D-myo-inositol (1,3,4,5)-tetrakisphosphate + H2O => D-myo-inositol (1,3,4)-trisphosphate + phosphate (EC 3.1.3.56; RXN-8730)
   enzyme: D-myo-inositol (1,3,4,5)-tetrakisphosphate 5-phosphatase [Arabidopsis thaliana], encoded by IP5P1 (AT1G34120); evidence: PMID 11402208, 12805629. Note: When expressed transiently in Arabidopsis leaf tissue or ectopically in transgenic plants, IP5P1 allowed for the increased hydrolysis of D-myo-inositol (1,4,5)-trisphosphate and D-myo-inositol (1,3,4,5)-tetrakisphosphate substrates. The enzyme did not hydrolyze 1D-myo-inositol 1-monophosphate, D-myo-inositol (1,4)-bisphosphate, or D-myo-inositol (4,5)-bisphosphate substrates. The geneis is up-regulated in response to abscisic acid, and is likely acting as a signal terminator of abscisic acid signaling.
   follows step 1

Genes (1): IP5P1

Identifier: PWY-6364
Pathway class: Cyclitol Biosynthesis
References: PMID 3010126, 1659392

Summary:
D-myo-inositol (1,4,5)-trisphosphate is a secondary messenger molecule used in signal transduction and lipid signaling in eukaryotic cells. It mediates the biological response of a large number of hormones and neurotransmitters in target cells by regulating calcium release from intracellular stores. D-myo-inositol (1,4,5)-trisphosphate is synthesized by hydrolysis of phosphatidylinositol 4,5-bisphosphate (PIP2), a phospholipid that is located in the plasma membrane, by the action of phospholipase C, as described in D-myo-inositol (1,4,5)-trisphosphate biosynthesis. Once formed, the levels of D-myo-inositol (1,4,5)-trisphosphate are tightly regulated by two mechanisms. In the first mechanism the compound is dephosphorylated to D-myo-inositol (1,4)-bisphosphate [PMID 6285891, 6095097], initiating a pathway that recycles the inositol moiety to the plasma membrane as posphatidylinositols (see D-myo-inositol (1,4,5)-trisphosphate degradation). In the second mechanism, which is described here, D-myo-inositol (1,4,5)-trisphosphate is phosphorylated by inositol 1,4,5-trisphosphate 3-kinase to D-myo-inositol (1,3,4,5)-tetrakisphosphate. This compound has been suggested to have roles in controlling calcium homeostasis, transferring calcium between intracellular stores, and/or regulating calcium entry across the plasma membrane [PMID 1659392]. It may also play a role in regulating cross-talk between the calcium and other signaling pathways. A D-myo-inositol (1,3,4,5)-tetrakisphosphate-binding protein has been identified that can stimulate the GTPase activity of the ras and rap small GTP binding proteins [PMID 7637787, 9038348]. In fungi and in plants D-myo-inositol (1,3,4,5)-tetrakisphosphate is phosphorylated further to D-myo-inositol 1,3,4,5,6-pentakisphosphate and eventually 1D-myo-inositol 1,2,3,4,5,6-hexakisphosphate [PMID 2550825, 2548474], as described in 1D-myo-inositol hexakisphosphate biosynthesis I (from Ins(1,4,5)P3). However, in mammals D-myo-inositol (1,3,4,5)-tetrakisphosphate is cleaved to D-myo-inositol (1,3,4)-trisphosphate [PMID 3010126], and synthesis of 1D-myo-inositol 1,2,3,4,5,6-hexakisphosphate proceeds from there, as described in 1D-myo-inositol hexakisphosphate biosynthesis II (mammalian). D-myo-inositol (1,3,4)-trisphosphate also acts as a link between the degree and duration of receptor-dependent phospholipase C activation (expressed as levels of D-myo-inositol (1,4,5)-trisphosphate and thus D-myo-inositol (1,3,4)-trisphosphate) and the generation of other second messenger compounds such as D-myo-inositol (1,4,5,6)-tetrakisphosphate and D-myo-inositol (3,4,5,6)-tetrakisphosphate (see D-myo-inositol (1,4,5,6)-tetrakisphosphate biosynthesis and D-myo-inositol (3,4,5,6)-tetrakisphosphate biosynthesis).
